Organism: Homo sapiens
Source: DisGeNet, disease

Members (11):
- ADH1B, ALOX5AP, F2, F5, HBA2, NOS3, NPY, PLAT, PLAU, PRKCH, VDR

Category: Subcortical Infarction